CCNO
Organism: Homo sapiens
Identifier: P22674
Protein name: Cyclin-O

Regulation collected from pathway and interaction resources:
- APEX1 (DNA repair nuclease/redox regulator APEX1) activates CCNO [SPIKE; PMID 18259689]
- CDK2 (Cyclin-dependent kinase 2) activates CCNO [PhosphoSite, SIGNOR, iPTMnet; PMID 25364462]
- Signalling regulators without a cited paper, each activates CCNO: TDG [Wang]
- Phosphorylation at Ser81 by CDK2 [PhosphoSite, SIGNOR; PMID 25364462]
- Binding partners, no direction known: PCNA [DIP, HINT, HPRD, Lit-BM-17; PMID 10393198, 12171929]; RPA2 [DIP, HINT, HPRD, Lit-BM-17; PMID 10393198, 11081631]; TLE5 [HINT, HuRI; PMID 33961781]

Intercellular roles and location: intracellular, transmembrane